L-arginine degradation via ADI pathway in Staphylococcus aureus (strain MRSA252)

Class: Amino-acid degradation

Sub-pathway: carbamoyl phosphate from L-arginine
Step 1 of 2: Arginine deiminase, gene arcA (SAR2714), UniProt Q6GDG7, EC 3.5.3.6
  L-arginine + H2O = L-citrulline + NH4(+) [RHEA:19597]
  Location: Cytoplasm
  Evidence for the pathway: by sequence model
Step 2 of 2: Ornithine carbamoyltransferase, catabolic, gene arcB (SAR2713), UniProt Q6GDG8, EC 2.1.3.3
  carbamoyl phosphate + L-ornithine = L-citrulline + phosphate + H(+) [RHEA:19513]
  Location: Cytoplasm
  Evidence for the pathway: by sequence model
